Pathway: L-tryptophan biosynthesis
Organism: Stutzerimonas stutzeri (strain A1501) (Pseudomonas stutzeri)

Class: Amino-acid biosynthesis

Sub-pathway: L-tryptophan from chorismate
Step 2 of 5: Anthranilate phosphoribosyltransferase, gene trpD (PST_0746), UniProt A4VHK0, EC 2.4.2.18
  N-(5-phospho-beta-D-ribosyl)anthranilate + diphosphate = 5-phospho-alpha-D-ribose 1-diphosphate + anthranilate [RHEA:11768]
  Cofactors: Mg(2+)
  Function: Catalyzes the transfer of the phosphoribosyl group of 5-phosphorylribose-1-pyrophosphate (PRPP) to anthranilate to yield N-(5'-phosphoribosyl)-anthranilate (PRA).
  Evidence for the pathway: by sequence model
Step 3 of 5: N-(5'-phosphoribosyl)anthranilate isomerase, gene trpF (PST_1779), UniProt A4VKF4, EC 5.3.1.24
  N-(5-phospho-beta-D-ribosyl)anthranilate = 1-(2-carboxyphenylamino)-1-deoxy-D-ribulose 5-phosphate [RHEA:21540]
  Evidence for the pathway: by sequence model
Step 4 of 5: Indole-3-glycerol phosphate synthase, gene trpC (PST_0747), UniProt A4VHK1, EC 4.1.1.48
  1-(2-carboxyphenylamino)-1-deoxy-D-ribulose 5-phosphate + H(+) = (1S,2R)-1-C-(indol-3-yl)glycerol 3-phosphate + CO2 + H2O [RHEA:23476]
  Evidence for the pathway: by sequence model
Step 5 of 5: Tryptophan synthase alpha chain, gene trpA (PST_2896), UniProt A4VNJ1, EC 4.2.1.20
  (1S,2R)-1-C-(indol-3-yl)glycerol 3-phosphate + L-serine = D-glyceraldehyde 3-phosphate + L-tryptophan + H2O [RHEA:10532]
  Function: The alpha subunit is responsible for the aldol cleavage of indoleglycerol phosphate to indole and glyceraldehyde 3-phosphate.
  Evidence for the pathway: by sequence model
